aryl hydrocarbon receptor nuclear translocator-like protein 2
KEGG ortholog K09099
Symbol: ARNTL2, BMAL2

## Functional classification
  KEGG Orthology (KO) > Brite Hierarchies > Protein families: genetic information processing > Transcription factors
  Transcription factors > Eukaryotic type > Basic helix-loop-helix (bHLH) > Factors with PAS domain

## Genes in model organisms
  Homo sapiens (human): BMAL2
  Mus musculus (house mouse): Bmal2
  Rattus norvegicus (rat): Bmal2
  Danio rerio (zebrafish): bmal2

## References
  Ikeda M et al. cDNA cloning of a novel bHLH-PAS transcription factor superfamily gene, BMAL2: its mRNA expression, subcellular distribution, and chromosomal localization. Biochem Biophys Res Commun 275:493-502 (2000) doi:10.1006/bbrc.2000.3248
  Maemura K et al. CLIF, a novel cycle-like factor, regulates the circadian oscillation of plasminogen activator inhibitor-1 gene expression. J Biol Chem 275:36847-51 (2000) doi:10.1074/jbc.C000629200
